MNXR157012: Exchange of PheAsnMet

Reaction: Phenylalanyl-Asparaginyl-Methionine (MNXM744831) [side 1] = Phenylalanyl-Asparaginyl-Methionine (MNXM744831) [side 2]
Mass and charge balanced. Transport between compartments.
Compounds:
- Phenylalanyl-Asparaginyl-Methionine (MNXM744831; biggM:pheasnmet), C18H26N4O5S, charge 0, SMILES CSCC[C@@H](NC(=O)[C@H](CC(N)=O)NC(=O)[C@H](N)CC1=CC=CC=C1)C(=O)O

The same reaction in each source database:
- BiGG EX_pheasnmet_e (Exchange of PheAsnMet): Phenylalanyl-Asparaginyl-Methionine [model boundary] = Phenylalanyl-Asparaginyl-Methionine [extracellular]
